Pathological association between nutrition and OA: “metabolism-inflammation-oxidative stress” axis
Nutritional interventions for osteoarthritis: targeting the metabolism-inflammation-oxidative stress axis—clinical evidence and translational practice. Yushan Wang, et al. Front Nutr. 2025;12(NA). PMC12597758, F1

The pathological association between nutrition and OA: “metabolism-inflammation-oxidative stress” axis. Obesity: High-fat/high-sugar diets promote the proliferation and secretion profile alteration of adipose tissue, which further leads to the degradation of the cartilage matrix and the apoptosis of chondrocytes. The increased mechanical load caused by obesity can also accelerate cartilage wear. Oxidative stress: Unhealthy dietary habits such as high-fat/high-sugar diets can also cause cartilage damage by activating oxidative stress, which is specifically divided into the mitochondrial pathway, the inflammatory pathway, the apoptotic pathway and the antioxidant defense impairment pathway. Gut-joint axis: The imbalance between beneficial and harmful bacteria in the gut can lead to a decline in the defense capacity induced by SCFAs, subsequently causing a large amount of harmful substances (such as LPS) to enter the bloodstream. These harmful substances can cause inflammatory damage within the joint cavity. Metabolic Syndrome: Metabolic syndrome (taking insulin resistance and hyperglycemia as examples) can cause cartilage damage through interconnected pathways (the AGEs-RAGE pathway and various effects triggered by the dysfunction of insulin receptors)

Candidate Homo sapiens genes, from OCR of the figure and alias matching: NFKB1, ATP8A2, WNT1, WNT2, WNT2B, WNT3, WNT3A, WNT4, WNT6, WNT7A, WNT7B, WNT8A, WNT8B, WNT9A, WNT9B, WNT10A, WNT10B, WNT11, WNT16, WNT5A, WNT5B, IL1A, IL1B, TNF, MMP1, MMP2, MMP3, MMP7, MMP8, MMP9, MMP10, MMP11, MMP12, MMP13, MMP14, MMP15, MMP16, MMP17, MMP19, MMP20, MMP21, MMP23B, MMP24, MMP25, MMP26, MMP27, MMP28, BCL2, BAX, IRF6, AGER, MOK, SOD1, SOD2, SOD3, GPX1, GPX2, GPX3, GPX4, GPX5, GPX6, GPX7, GPX8
